COL8A2
Organism: Homo sapiens

Complexes listed under this subunit:
Collagen type VIII trimer variant 3: COL8A2 [ComplexPortal; PMID 17876790, 14755292, 1916105]
Collagen type VIII trimer variant 1: COL8A2, COL8A1 [ComplexPortal; PMID 17876790, 14755292, 1916105]